# LIP1, sphingosine N-acyltransferase subunit LIP1 (Saccharomyces cerevisiae S288c)

Lipid-related gene in the LIPID MAPS Proteome Database (LMP007320). Gene ID 855344. UniProt Q03579.

Synonyms: -
Function: Component of the ceramide synthase complex required for synthesis of ceramides
Function: Component of the ceramide synthase complex required for synthesis of ceramides. {ECO:0000269 PubMed:15692566}.
Similarity: Belongs to the LIP1 family
Similarity: Belongs to the LIP1 family. {ECO:0000305}.
Subcellular Location: Endoplasmic reticulum membrane {ECO:0000269 PubMed:15692566}; Single-pass type II membrane protein {ECO:0000269 PubMed:15692566}.
Subcellular Location: Endoplasmic reticulum membrane ; Single-pass type II membrane protein .
Subunit: Component of the ceramide synthase complex composed of at least LAC1, LAG1 and LIP1.
BioCyc pathways: sphingolipid biosynthesis; sphingolipid biosynthesis (yeast)
GO process: ceramide biosynthetic process (IMP)
GO component: acyl-CoA ceramide synthase complex (IDA); endoplasmic reticulum membrane (IDA); integral component of membrane (IEA)